3-Hydroxyisobutyrate (cpd00876) in ModelSEED biochemistry

formula C4H7O3, charge -1, mass 103.0; SMILES CC(CO)C(=O)[O-]; InChIKey DBXBTMSZEOQQDU-UHFFFAOYSA-M

Synonyms: 3-HYDROXY-ISOBUTYRATE; 3-Hydroxy-2-methylpropanoate; 3-Hydroxyisobutyric acid; 3-hydroxy-2-isobutyrate; 3-hydroxy-2-methylpropanoate; 3-hydroxy-2-methylpropionate; 3-hydroxy-isobutanoate; 3-hydroxy-isobutyrate

KEGG C01188; MetaCyc 3-HYDROXY-ISOBUTYRATE; ChEBI 11805; BiGG 3hmp

Formed in:
- H2O + 3-Hydroxyisobutyryl-CoA => CoA + H+ + 3-Hydroxyisobutyrate (rxn02406, EC 3.1.2.4)
- H2O + (S)-3-Hydroxyisobutyryl-CoA => CoA + H+ + 3-Hydroxyisobutyrate (rxn03433, EC 3.1.2.4)
- H+ [outside] + 3-Hydroxyisobutyrate [outside] <=> H+ [inside] + 3-Hydroxyisobutyrate [inside] (rxn12561)
- 3-Hydroxyisobutyryl-CoA => CoA + 3-Hydroxyisobutyrate (rxn30581)
- 3-Hydroxyisobutyrate [inside] <=> 3-Hydroxyisobutyrate [outside] (rxn33156)
Consumed in:
- NAD + 3-Hydroxyisobutyrate <=> NADH + H+ + 3-Oxo-2-methylpropanoate (rxn01480, EC 1.1.1.31)
- NAD + 3-Hydroxyisobutyrate <=> NADH + H+ + R-Methylmalonate-semialdehyde (rxn13422)
- NAD + 3-Hydroxyisobutyrate <=> NADH + H+ + (S)-Methylmalonate semialdehyde (rxn30548, EC 1.1.1.35)